Zdhhc3 (MGI:MGI:1926134)
Organism: Mus musculus
Type: Gene Ontology causal activity model

Annotated activities:
- Zdhhc3 acts causally upstream of or within protein palmitoylation [direct assay: PMID 15603741]
- Zdhhc3 acts causally upstream of or within protein targeting [direct assay: PMID 12163046]
- Zdhhc3 has palmitoyltransferase activity [direct assay: PMID 15603741]
Other statements:
- Zdhhc3 (located in Golgi apparatus) [direct assay: PMID 12163046]